Pathway: NAD(+) biosynthesis
Organism: Mycobacterium avium (strain 104)

Class: Cofactor biosynthesis

Sub-pathway: deamido-NAD(+) from nicotinate D-ribonucleotide
Step 1 of 1: Probable nicotinate-nucleotide adenylyltransferase, gene nadD (MAV_1750), UniProt A0QDI7, EC 2.7.7.18
  nicotinate beta-D-ribonucleotide + ATP + H(+) = deamido-NAD(+) + diphosphate [RHEA:22860]
  Function: Catalyzes the reversible adenylation of nicotinate mononucleotide (NaMN) to nicotinic acid adenine dinucleotide (NaAD).
  Evidence for the pathway: by sequence model

Sub-pathway: quinolinate from iminoaspartate
Step 1 of 1: Quinolinate synthase, gene nadA (MAV_3191), UniProt A0QHI6, EC 2.5.1.72
  iminosuccinate + dihydroxyacetone phosphate => quinolinate + phosphate + 2 H2O + H(+) [RHEA:25888]
  Cofactors: [4Fe-4S] cluster
  Location: Cytoplasm
  Evidence for the pathway: by sequence model
